Coenzyme A biosynthesis in Treponema pallidum subsp. pallidum (strain SS14)

Class: Cofactor biosynthesis

Sub-pathway: CoA from (R)-pantothenate
Step 1 of 5: Type III pantothenate kinase, gene coaX (TPASS_0431), UniProt B2S328, EC 2.7.1.33
  (R)-pantothenate + ATP = (R)-4'-phosphopantothenate + ADP + H(+) [RHEA:16373]
  Cofactors: NH4(+), K(+)
  Location: Cytoplasm
  Evidence for the pathway: by sequence model
Step 4 of 5: Phosphopantetheine adenylyltransferase, gene coaD (TPASS_0283), UniProt B2S2N1, EC 2.7.7.3
  (R)-4'-phosphopantetheine + ATP + H(+) = 3'-dephospho-CoA + diphosphate [RHEA:19801]
  Cofactors: Mg(2+)
  Location: Cytoplasm
  Evidence for the pathway: by sequence model
